Automatic matches of the figure's words to Homo sapiens gene names (unchecked): MICE, IL16, PDC, CD80, KIT

Caption: Graphical summary of disrupted immune and structural milieu in the intestinal epithelium of Mpj and Lpr mice. A conspicuous imbalance in CD8 + IEL was observed in Lpr mice, characterized by a notable reduction in CD8αα + IELs and a significant elevation in CD8αβ + IELs. Additionally, intercellular communication patterns based on CellChat between intestinal epithelial immune and structural cells were found to be specifically altered in Lpr mice. pDC and cDC act as the central communication hub, engaging in interactions with IELs and structural cells. It was noted that the TGFb/IL16/CXCL signaling pathway, which is initiated by DCs and affects CD8 + IELs, demonstrated a reduced interaction in Lpr mice. KIT signaling, originating from enterocyte and targeting CD8αα + IEL, exhibited diminishing interactions in Lpr mice. WNT signaling, initiated by enteroendocrine cells and affects tuft cells, also demonstrated reduced interaction in Lpr mice. Augmented signaling in Lpr mice included SEMA3/ANGPTL/PARs signaling. Of note, the main sources of PARs signaling were cDC in Mpj mice and pDC in Lpr mice. Furthermore, a marked reduction in γδT cells was observed in Lpr mice, which was associated with reduced AHRR expression and subsequent oxidative stress and ferroptosis, and increased IFN-γ levels in the intestines of Lpr mice contributed to the reduced expression of AHRR. Antioxidant selenium effectively reversed the loss of γδT in Lpr mice. TGFb, transforming growth factor β; CXCL, C-X-C motif ligand; SEMA3, semaphorin 3; ANGPTL, angiopoietin-like proteins; PARs, protease-activated receptors; Ahrr, Aryl hydrocarbon receptor repressor; DC, dendritic cells; Se, selenium
Paper: Single-cell analyses of intestinal epithelium reveal the dysregulation of gut immune microenvironment in systemic lupus erythematosus. Qiaolin Wang, et al. J Transl Med. 2025;23(NA). PMC11773722, F9
Pathway figure: Graphical summary of disrupted immune and structural milieu in the intestinal epithelium of Mpj and Lpr mice
